Organism: Homo sapiens

Complexes listed under this subunit:
1. [this subunit] x11 [PDB; PDB:8xfv, PDB:8xga]

Subunit: QPCTL